ZDB-PUB-200422-177 enabled by hsd20b2 Drer
Organism: Danio rerio
Type: Gene Ontology causal activity model

Activities:
1. androstan-3-alpha,17-beta-diol dehydrogenase (NAD+) activity, enabled by hsd20b2 [PMID 32315721]
   input: cortisone [PMID 32315721]
2. steroid dehydrogenase activity, acting on the CH-OH group of donors, NAD or NADP as acceptor, enabled by hsd20b2 [PMID 32315721]
   input: 17alpha-hydroxyprogesterone [PMID 32315721]
3. steroid dehydrogenase activity, acting on the CH-OH group of donors, NAD or NADP as acceptor, enabled by hsd20b2 [PMID 32315721]
   input: progesterone [PMID 32315721]
4. steroid dehydrogenase activity, acting on the CH-OH group of donors, NAD or NADP as acceptor, enabled by hsd20b2 [PMID 32315721]
   input: 11-deoxycortisol [PMID 32315721]

Gene products: hsd20b2